Hodgkin Disease
Organism: Homo sapiens
Source: DisGeNet, disease

Members (15):
1. CD274, CDK2, CFLAR, CSF3, GATA3, GSTP1, IFNA2, MTHFD2, NFKBIA, PTPN1, REL, SOCS1, TNFAIP3, TNFRSF8, UGT1A1